Relations of Homo sapiens PAK5 in PhosphoSitePlus, through Pathway Commons

PAK5 controls phosphorylation of AIFM1 [PMID 33867848]; DDX5 [PMID 34936874]; DNPEP [PMID 31219614]; GATA1 [PMID 25726523]; SNPH [PMID 34087103]; SRSF11 [PMID 17081983, 36394206]; TCF3 [PMID 21983960, 25159151, 26212009].
PAK5 has its phosphorylation controlled by PRKCA [PMID 35969127]; PRKCZ [PMID 35969127]; PRKD1 [PMID 35969127].